Autophagy: A Key Player in Pancreatic Cancer Progression and a Potential Drug Target
Autophagy: A Key Player in Pancreatic Cancer Progression and a Potential Drug Target. Josef Gillson, et al. Cancers (Basel). 2022 Jul;14(14):3528. PMC9315706, F5

Autophagy Inhibitors Targeting Different Arms of the Autophagic Pathway. SBI-0206965 inhibits AMPK, ULK1 and ULK2 to prevent autophagic initiation. MRT68921 inhibits ULK1 and ULK2 to prevent autophagic initiation. SAR405 inhibits VPS34 on the PI3KC-C1 and PI3KC-C3 to suppress initiation and fusion stages. Spautin-1 inhibits USP10 and USP13 to promote UPS-mediated degradation of Beclin-1. CQ/HCQ inhibit the lysosomal activity and fusion with autophagosomes. Created with BioRender.com (accessed on 27 January 2022).

Automatic matches of the figure's words to Homo sapiens gene names (unchecked): AMBRA1, ULK1, ATG101, USP10, USP13, ULK2
Automatic matches of the figure's words to Mus musculus gene names (unchecked): Ambra1, Ulk1, Atg101, Usp10, Usp13, Ulk2
